Pcdhgb8 (MGI:MGI:1935200)
Organism: Mus musculus
Type: Gene Ontology causal activity model

Other statements:
- Pcdhgb8 (located in membrane) [direct assay: PMID 15347688]